Organism: Homo sapiens
Source: scConnect, family

Members (10):
- TLR1, TLR10, TLR2, TLR3, TLR4, TLR5, TLR6, TLR7, TLR8, TLR9

Category: Toll-like receptor family